Smallbone2013 - Yeast metabolic model with linlog rate law (BioModels BIOMD0000000471): Cysteine and methionine metabolism
Organism: Saccharomyces cerevisiae S288C
10 reactions.
The model assigns no subsystems; reactions are grouped by the KEGG pathway of their KEGG reaction, so a group may be only a fragment of its pathway.

reaction | equation | compartment | EC | gene rule | PMID
r_0144: adenosylhomocysteinase | S-adenosyl-L-homocysteine <=> adenosine + L-homocysteine | cell | - | - | -
r_0309: cystathionine beta-synthase | L-homocysteine + L-serine <=> L-cystathionine | cell | - | - | -
r_0311: cystathionine gamma-synthase | L-cysteine + O-acetyl-L-homoserine <=> acetate + L-cystathionine | cell | - | - | -
r_0813: O-acetylhomoserine (thiol)-lyase | hydrogen sulfide + O-acetyl-L-homoserine <=> acetate + L-homocysteine | cell | - | - | -
r_0727: methionine synthase | 5-methyltetrahydrofolate + L-homocysteine <=> L-methionine + THF | cell | - | - | -
r_0726: methionine adenosyltransferase | ATP + L-methionine <=> diphosphate + phosphate + S-adenosyl-L-methionine | cell | - | - | -
r_0215: aspartate kinase | ATP + L-aspartate <=> 4-phospho-L-aspartate + ADP | cell | - | - | -
r_0219: aspartate-semialdehyde dehydrogenase | 4-phospho-L-aspartate + NADPH <=> L-aspartate 4-semialdehyde + NADP(+) + phosphate | cell | - | - | -
r_0547: homoserine dehydrogenase (NADP) | L-aspartate 4-semialdehyde + NADPH <=> L-homoserine + NADP(+) | cell | - | - | -
r_0549: homoserine O-trans-acetylase | acetyl-CoA + L-homoserine <=> CoA + O-acetyl-L-homoserine | cell | - | - | -